WAN_FLG22_ELF26_CHITOOCTAOSE_COMMON_DIFF
Arabidopsis thaliana, PlantGSEA

Commonly Regulated by flg22, elf26, and Chitooctaose (Table 4 PubmedID:18263776)

Chitin, a polymer of N-acetyl-D-glucosamine, is found in fungal cell walls but not in plants. Plant cells can perceive chitin fragments (chitooligosaccharides) leading to gene induction and defense responses. We identified a LysM receptor-like protein (LysM RLK1) required for chitin signaling in Arabidopsis thaliana. The mutation in this gene blocked the induction of almost all chitooligosaccharide-responsive genes and led to more susceptibility to fungal pathogens but had no effect on infection by a bacterial pathogen. Additionally, exogenously applied chitooligosaccharides enhanced resistance against both fungal and bacterial pathogens in the wild-type plants but not in the mutant. Together, our Data indicate that LysM RLK1 is essential for chitin signaling in plants (likely as part of the receptor complex) and is involved in chitin-mediated plant innate immunity. The LysM RLK1-mediated chitin signaling pathway is unique, but it may share a conserved downstream pathway with the FLS2/flagellin- and EFR/EF-Tu¨Cmediated signaling pathways. Additionally, our work suggests a possible evolutionary relationship between the chitin and Nod factor perception mechanisms due to the similarities between their potential receptors and between the signal molecules perceived by them

Authors: Liming Lai and Xijin Ge
Collection: Literature

Genes (449):
AT2G34930, MLO6, AT5G39020, AT4G24380, EXO70H1, AT1G59910, ERF11, SYP121, ATL6, SAUR21, AT1G25390, S6K2, TOPP9, CRK11, AT4G39830, IGMT3, AT4G38860, AT1G61370, EDA39, RING1, WAKL2, AT4G38940, GGT1, AT3G46930, FH4,
AT5G05300, XTR6, XTH18, AT1G51890, AT1G72940, AT5G18150, AT1G69840, COBL8, AT4G29780, WRKY22, ACA.l, AT1G07135, AT5G28630, RPK1, AT1G62422, AT4G04480, AT1G61360, GAD4, XBAT34, AT5G11650, AT2G22880, WRKY33, AT1G63750, LYK5, CMPG2,
RABH1c, RR3, EP3, AT2G27660, UCP5, NAK, ATPMEPCRB, AT2G27500, NAC036, AT3G50900, NHL2, AT3G10930, CRK19, AT5G52760, AT5G25260, ERF5, GPAT3, CRLK2, AT2G32020, AT5G22690, BAP1, BIR1, AT2G32210, SUFE2, FBS1,
AT2G46690, DOF1, AT1G67060, AT5G40540, NSL1, ATL2, WRKY72, AT5G61560, CPK32, CNI1, STZ, AT5G18470, AT1G27100, AT1G18390, AT5G66070, AT1G20823, CERK1, AT5G46295, AT5G17350, WAKL10, AT3G59080, AT1G35210, MKK4, AT4G01700, AT1G18740,
SOBIR1, AT1G76360, HBI1, AT2G44500, AT3G62260, AT1G14480, AT4G26400, ACS6, HLECRK, NAC062, AOC3, WRKY15, AT5G51190, AT2G18690, ERF13, HSF A4A, AT5G12340, AT3G09020, AT2G24600, AT5G18400, AT1G74450, NUDT7, XLG2, AT1G03740, AT5G39670,
RPS6, PUP14, AT1G13340, TCH2, SIB1, WRKY11, AT1G70740, NUDT21, AT1G58420, FC1, AT3G26910, AT5G46780, PROPEP2, AT5G13200, WRR4, AT3G53810, CRCK1, AT3G19970, VPS2.1, CES101, CYP81F2, AT2G32030, AT3G18560, AT5G18490, AT1G16670,
ERF15, CAF1a, ERF6, AT5G44060, MKS1, ERO1, AT2G31945, AT5G20790, AT3G05320, AT4G32020, AT1G11050, AT3G01830, BCS1, AT4G11000, HEMA2, PFA-DSP3, PTI1-4, AT1G30700, BBX14, AT2G30020, BIK1, CAMBP25, AT5G14700, CML42, AT4G36550,
AT3G55840, AT5G41100, AT5G12880, AT1G35350, AT1G20310, AT5G46910, RLP31, AT1G56060, CST, PBP1, MYB77, AT4G40080, CAD1, AT4G02200, AT2G33710, AT5G48540, SNAP33, COL1, RIPK, GATL10, MUR4, AT5G25170, AT1G69890, AT2G18210, PUP18,
AT2G32190, AT2G19130, RLP54, PUB22, LAZ5, AT1G07520, AT3G22060, IGMT4, LOX4, AT3G56410, AT4G34150, AT5G41740, AT5G28610, PMZ, AT2G39650, ZF2, AT2G23680, MPK3, PEPR1, XT1, DMP1, AT4G36500, AT3G25600, AT4G27280, AT2G36220,
IGMT1, CAF1b, pEARLI4, CNBT1, CRK10, CZF1, SCL13, AtIPCS2, AT1G26380, CBP60G, AT5G52750, PUB29, AT1G05575, WRKY28, Kin3, PAP1, AT5G52050, WRKY18, AT2G25735, WRKY53, LOX3, AT4G01090, AT5G03230, AT4G15975, ZAR1,
AT3G10720, CPK28, AT1G43000, AT4G39570, ERF-1, CYP707A3, AGP1, AT4G38550, AT5G59450, AT2G41640, CYP71B5, HSFA8, RPM1, DAR3, AT5G35735, AT2G26190, AT5G62570, AT5G42010, CMPG1, AT2G27310, AT2G27080, GILP, CRK39, AT1G67880, EXO70H7,
AT1G70420, BZIP60, AT3G47570, RHA3B, AT4G33920, CYP81D8, AT4G28085, AT1G26920, AT2G44370, ZCF37, AT3G51890, WRKY40, AT5G11000, AT3G20590, AT2G46620, MPK11, PUB23, AT4G11300, AT2G40270, PROPEP3, LSU2, TET9, AT5G38210, TET8, CCR2,
AT2G39210, BON1, ADT4, AT3G25610, MPK5, GA2OX2, ARO3, AT2G42360, AT5G15870, AT1G72900, CRK41, AT2G21210, ADR1-L2, AGC2-1, RDUF2, SARD1, PUB24, HSPRO2, IOS1, SUT2, AT1G23830, B120, WRKY6, AT2G43320, AT5G19240,
AT4G20830, SYP122, AT5G46710, NPR3, AT1G02360, AT3G19010, ATR2, AT4G25390, AT3G09410, LECRKA4.1, RDUF1, MYB31, DLAH, AT3G59940, AT4G02410, APK2A, AT2G12290, AT1G19380, JAZ5, AT5G47070, AT5G66650, PLA2A, NADK1, AT3G28850, AT1G28190,
AT5G05190, ADR1-L1, AT1G74360, EXO70B1, AT1G55450, SERK4, AT5G37490, GSTU12, AT2G18680, MYB51, CTF2B, AT1G76700, AT1G23710, PAD4, AT1G51620, BCB, AT2G38870, AT1G63720, PER4, AT5G39580, EXO70B2, AT1G50740, AT1G53430, AT2G21120, AT1G33600,
AT3G15760, MLO12, AT1G66880, PGSIP7, SZF1, NHL3, AT4G08850, AT3G09830, AT5G63130, AT4G39670, ZAT6, TCH4, AT1G19020, AT1G03730, RGXT2, AT5G25930, AT4G14450, AT5G09800, AT4G33985, AT1G21010, AT1G64610, YLS9, AT1G74440, AT5G42050, PP2-A5,
AT2G32140, AT4G17250, WRKY48, WRKY46, AT4G24160, FBH4, AT2G36690, AT3G57450, HSFB2A, AT3G04640, AT1G72920, AT5G44910, ACS7, PSKR1, ERF104, AT3G56880, WRKY30, EDS1, ACA1, AT5G48430, RHL41, AT1G32920, CAM9, AT5G67340, AT3G22160,
AGB1, AT5G64870, GA2OX6, AT2G19710, DIC2, PERK9, CML37, LPAT4, MUB4, AT1G53080, AT3G46110, AT5G58120, AT1G76070, AT1G03370, CNGC13, AT5G65300, AR781, RLP12, AT4G34760, AT5G62150, AT1G10340, ZF1, LECRKA4.3, AT4G28400
